Basic science research opportunities in thrombosis and hemostasis: Communication from the SSC of the ISTH
Basic science research opportunities in thrombosis and hemostasis: Communication from the SSC of the ISTH. Nicola J. Mutch, et al. J Thromb Haemost. 2022 Jun;20(6):1496-1506. PMC9325489, F3

An example of a pipeline from discovery research through to a therapeutic with clear clinical outcomes. The existence of a hormone that regulated platelet production was first proposed in 1958, but was not purified until 1994. In the intervening years, dedicated discovery research was able to define the cellular pathway by which platelets were produced in the bone marrow by megakaryocytes, with careful cell culture and microscopy, protein purification techniques, and animal models of thrombocytopenia. Decades of work demonstrated that megakaryocytes respond to thrombocytopenia by increasing their number, size, and DNA ploidy, and from this fundamental research platform, the TPO mimetics were created, tested, and released for clinical use. FDA, US Food and Drug Administration; TPO, thrombopoietin

Possible Mus musculus genes, matched automatically to the figure's text: Tpo, Was, 106821731, Tria1
